Relations of Homo sapiens SLC16A3 in Comparative Toxicogenomics Database, through Pathway Commons
Gene-to-gene relations here were derived automatically, often by joining two papers through a shared chemical. They need not mean that one gene acts on the other.

SLC16A3 has its expression controlled by CTNNBIP1 [PMID 34900531]; ESR2 [PMID 20404318]; NOG [PMID 27188386].
SLC16A3 has its state changed by AQP7 [PMID 11972053, 32406909]; AQP9 [PMID 11972053, 19341753, 32406909]; AS3MT [PMID 28537708, 32406909]; CTSL [PMID 23968587, 32406909]; GSTO1 [PMID 16930657, 32406909]; PNP [PMID 12928150, 19248796, 32406909]; SLCO1B1 [PMID 16479312, 32406909].
SLC16A3 is affected by (-)-epigallocatechin 3-gallate [PMID 22079256]; 17beta-estradiol [PMID 20404318, 21632981, 23019147]; 3,3',5-triiodo-L-thyronine [PMID 15507505]; 4,4'-sulfonyldiphenol [PMID 27685785, 30265984]; 5-aza-2'-deoxycytidine [PMID 19194470, 23300844]; 5-methyl-4-oxido-2-pyrazin-4-iumcarboxylic acid [PMID 25352640]; Arsenic [PMID 35994080]; Arsenic Trioxide [PMID 15894607]; CGP 52608 [PMID 28238834]; Delta(9)-tetrahydrocannabinol [PMID 29691375]; FR900359 [PMID 37730182]; Manganese [PMID 17175027]; N(alpha)-methyl-L-tryptophan [PMID 31054353]; N-Nitrosopyrrolidine [PMID 32234424]; N-methyl-4-phenylpyridinium [PMID 24810058]; acrolein [PMID 32699268]; acrylamide [PMID 32763439]; all-trans-retinoic acid [PMID 15498508, 15894607]; alpha-pinene [PMID 32699268]; arsenite(3-) [PMID 32406909]; atrazine [PMID 22378314]; benzene [PMID 19162166]; benzo[a]pyrene [PMID 20106945, 27901495]; bis(2-ethylhexyl) phthalate [PMID 31163220]; bisphenol A [PMID 23019147, 25181051, 30903817, 37567409].
SLC16A3 is affected by bisphenol F [PMID 31601247]; bruceine D [PMID 34900531]; cadmium atom [PMID 35301059]; chloropicrin [PMID 26352163]; cisplatin [PMID 23300844]; cobalt dichloride [PMID 22202117, 24356939, 24612858]; copper(II) sulfate [PMID 19549813]; coumarin [PMID 35688186]; cyclosporin A [PMID 20106945, 27989131]; cytarabine [PMID 21198554]; dinophysistoxin 1 [PMID 28939011]; dioxygen [PMID 17175027, 20042640, 20880076, 23437309, 24236059, 34900531]; dorsomorphin [PMID 27188386]; doxorubicin [PMID 29803840]; entinostat [PMID 27188386]; fulvestrant [PMID 31601247]; genistein [PMID 23019147]; hydrogen peroxide [PMID 20044591]; ivermectin [PMID 32959892]; manganese(II) chloride [PMID 17175027]; menadione [PMID 20044591]; mercury dibromide [PMID 26272509, 27188386]; methylmercury chloride [PMID 23179753, 27188386]; nickel atom [PMID 24768652, 25583101, 27452194]; ozone [PMID 32699268, 35430440].
SLC16A3 is affected by paracetamol [PMID 29067470]; potassium chromate [PMID 22079256]; quercetin [PMID 21632981]; silicon dioxide [PMID 25895662]; sodium arsenite [PMID 28589171]; tamibarotene [PMID 15498508]; temozolomide [PMID 31758290]; trichostatin A [PMID 24935251, 27188386]; valproic acid [PMID 23179753, 24383497, 24935251, 25979313, 26272509, 27188386 and 2 more]; volatile organic compound [PMID 32699268]; zidovudine [PMID 24292225]; zinc dichloride [PMID 22202117].
SLC16A3 is in a complex with G3BP1; RORA.